Targets of CTR9
Saccharomyces cerevisiae S288C, Saccharomyces Genome Database

Regulator gene: YOL145C, Ctr9p

Targets (11):
- PTH2 (YBL057C), aminoacyl-tRNA hydrolase: chromatin immunoprecipitation-chip, cellular response to heat
- TFC1 (YBR123C), transcription factor TFIIIC subunit TFC1: chromatin immunoprecipitation-chip, cellular response to heat
- AFG3 (YER017C), AAA family ATPase AFG3: chromatin immunoprecipitation-chip, cellular response to heat
- NUP57 (YGR119C), FG-nucleoporin NUP57: chromatin immunoprecipitation-chip, cellular response to heat
- POT1 (YIL160C), acetyl-CoA C-acyltransferase: chromatin immunoprecipitation-chip, cellular response to heat
- PXP2 (YJR111C), Pxp2p: chromatin immunoprecipitation-chip, cellular response to heat
- PGM1 (YKL127W), phosphoglucomutase PGM1: chromatin immunoprecipitation-chip, cellular response to heat
- HYM1 (YKL189W), Hym1p: chromatin immunoprecipitation-chip, cellular response to heat
- PML1 (YLR016C), Pml1p: chromatin immunoprecipitation-chip, cellular response to heat
- GAB1 (YLR459W), GPI-anchor transamidase subunit GAB1: chromatin immunoprecipitation-chip, cellular response to heat
- NSL1 (YPL233W), MIND complex subunit NSL1: chromatin immunoprecipitation-chip, cellular response to heat
